HutC regulon
Bradyrhizobium sp. BTAi1, RegPrecise 3

Biological process: Histidine utilization
Effector: cis-Urocanic acid
Regulator family: GntR/Others
Regulator locus tag: BBta_6454
Regulog: HutC - Rhizobiales
Regulator type: Transcription factor
Regulation mode: repressor
Size: 8 genes in 2 operons
Method: comparative genomics reconstruction; positions are relative to the first gene's start codon

Regulated operons:
- hutF-hutC-hisX-hisY-hisZ. Site: AATATGTCTATACATAAA at -54 (score 5.6). Genes: hutF (BBta_6453): Formiminoglutamic iminohydrolase (EC 3.5.3.13); hutC (BBta_6454): Histidine utilization repressor, GntR family; hisX (BBta_6455): Putative histidine ABC transporter, substrate binding protein; hisY (BBta_6456): Putative histidine ABC transporter, permease protein; hisZ (BBta_6457): Putative histidine ABC transporter, ATPase protein.
- hutI-hutH-hutU. Site: TTTATGTATAGACATATT at -53 (score 5.6). Genes: hutI (BBta_6452): Imidazolonepropionase (EC 3.5.2.7); hutH (BBta_6451): Histidine ammonia-lyase (EC 4.3.1.3); hutU (BBta_6450): Urocanate hydratase (EC 4.2.1.49).
